EC 1.14.11.16: peptide-aspartate beta-dioxygenase (BRENDA) (part 1 of 2)
Synonyms: AAH, asparaginyl hydroxylase factor inhibiting HIF-1, aspartate beta-hydroxylase, aspartate-beta-hydroxylase, aspartyl (asparaginyl) beta-hydroxylase, aspartyl (asparaginyl)-beta-hydroxylase, aspartyl beta-hydroxylase, aspartyl-(asparaginyl) beta-hydroxylase, aspartyl-(asparaginyl)-b-hydroxylase, aspartyl-(asparaginyl)-beta-hydroxylase, aspartyl-(asparagyl)-beta-hydroxylase, aspartyl-asparaginyl-beta-hydroxylase, aspartylpeptide beta-dioxygenase, ASPH, EGF beta-hydroxylase, EGFH, factor inhibiting HIF, factor inhibiting hypoxia-inducible factor, factor inhibiting hypoxia-inducible transcription factor (HIF), factor-inhibiting hypoxia-inducible factor, FIH, HAAH, HIF asparaginyl hydroxylase, human aspartyl (asparaginyl) beta-hydroxylase, hypoxia-inducible factor asparaginyl hydroxylase

Dinchuk, J.E.; Henderson, N.L.; Burn, T.C.; Huber, R.; Ho, S.P.; Link, J.; O'Neil, K.T.; Focht, R.J.; Scully, M.S.; Hollis, J.M.; Hollis, G.F.; Friedman, P.A. Aspartyl beta-hydroxylase (Asph) and an evolutionarily conserved isoform of Asph missing the catalytic domain share exons with junctin (2000), J. Biol. Chem., 275, 39543-39554.
Organisms: Mus musculus
Protein: three different size transcripts 2.8, 4.5 and 6.6 kb, the bigger ones lead to active proteins after expression
Natural substrates and products: overexpression may be associated with malignant transformation; peptide L-aspartate + 2-oxoglutarate + O2 -> peptide 3-hydroxy-L-aspartate + succinate + CO2
Source tissue: adipose; adrenal gland; brain; heart; kidney; large intestine; liver; lung; ovary; pancreas; skeletal muscle; stomach; testis; thymus

Ince, N.; De la Monte, S.M.; Wands, J.R. Overexpression of human aspartyl (asparaginyl) beta-hydroxylase is associated with malignant transformation (2000), Cancer Res., 60, 1261-1266.
Organisms: Homo sapiens
Natural substrates and products: overexpression may be associated with malignant transformation; peptide L-aspartate + 2-oxoglutarate + O2 -> peptide 3-hydroxy-L-aspartate + succinate + CO2 (hydroxylates epidermal growth factor-like domains in transformation-associated proteins)
Substrates and products: peptide L-asparagine + 2-oxoglutarate + O2 -> peptide 3-hydroxy-L-asparagine + succinate + CO2; peptide L-aspartate + 2-oxoglutarate + O2 -> peptide 3-hydroxy-L-aspartate + succinate + CO2 (first epidermal growth factor-like domain of bovine protein S as substrate)
Source tissue: bile (proliferating ducts)
Cloning: transfected into NIH-3T3 cells

McGinnis, K.; Ku, G.M.; Fu, J.; Stern, A.M.; Friedman, P.A. The five cysteine residues located in the active site region of bovine aspartyl (asparaginyl) beta-hydroxylase are not essential for catalysis (1998), Biochim. Biophys. Acta, 1387, 454-456.
Organisms: Bos taurus
Substrates and products: peptide L-asparagine + 2-oxoglutarate + O2 -> peptide 3-hydroxy-L-asparagine + succinate + CO2; peptide L-aspartate + 2-oxoglutarate + O2 -> peptide 3-hydroxy-L-aspartate + succinate + CO2
Variants: C637A (38% activity of wild-type); C644A (62% activity of wild-type); C656A (100% activity of wild-type); C681A (60% activity of wild-type); C696A (29% activity of wild-type)
Cloning: wild-type and mutant enzymes expressed in Escherichia coli

Lavaissiere, L.; Jia, S.; Nishiyama, M.; de la Monte, S.; Stern, A.M.; Wands, J.R.; Friedman, P.A. Overexpression of human aspartyl(asparaginyl)beta-hydroxylase in hepatocellular carcinoma and cholangiocarcinoma (1996), J. Clin. Invest., 98, 1313-1323.
Organisms: Homo sapiens
Substrates and products: peptide L-asparagine + 2-oxoglutarate + O2 -> peptide 3-hydroxy-L-asparagine + succinate + CO2 (first epidermal growth factor-like domain of bovine protein S with an asparagine replacing the aspartic acid at position 18)
Source tissue: adrenal gland; breast cancer cell (highly expressed); cholangiocarcinoma cell (highly expressed in all cholangiocarcinomas); colonic carcinoma cell (highly expressed); hepatoma cell (highly expressed in 4 of 10 hepatocarcinomas, 10-fold activity increase); liver

McGinnis, K.; Ku, G.M.; VanDusen, W.J.; Fu, J.; Garsky, V.; Stern, A.M.; Friedman, P.A. Site-directed mutagenesis of residues in a conserved region of bovine aspartyl (asparaginyl) beta-hydroxylase: Evidence that histidine 675 has a role in binding Fe2+ (1996), Biochemistry, 35, 3957-3962.
Organisms: Bos taurus
Substrates and products: peptide L-aspartate + 2-oxoglutarate + O2 -> peptide 3-hydroxy-L-aspartate + succinate + CO2 (second epidermal growth factor-like domain of bovine protein S)
Metals and ions: Fe2+
KM: 0.013 mM for Fe2+ (at 0.6 mM 2-oxoglutarate, wild-type); 0.052 mM for Fe2+ (at 0.6 mM 2-oxoglutarate, H675E mutant); 0.093 mM for Fe2+ (at 0.6 mM 2-oxoglutarate, H675D mutant); 0.098 mM for 2-oxoglutarate (at 1 mM Fe2+, H675D mutant); 0.102 mM for 2-oxoglutarate (at 1 mM Fe2+, wild-type); 0.125 mM for 2-oxoglutarate (at 1 mM Fe2+, H675E mutant)
Variants: G659A (21% activity of wild-type); G669A (90% activity of wild-type); H667L (106% activity of wild-type); H671L (16% activity of wild-type); H675D (20% activity of wild-type); H675E (12% activity of wild-type); H686L (9% activity of wild-type); P678V (90% activity of wild-type); R682A (10% activity of wild-type); R684A (8% activity of wild-type); R684K (87% activity of wild-type)
Cloning: wild-type and mutants expressed in Escherichia coli BL21

Jia, S.; McGinnis, K.; VanDusen, W.J.; Burke, C.J.; Kuo, A.; Griffin, P.R.; Sardana, M.K.; Elliston, K.O.; Stern, A.M.; Friedman, P.A. A fully active catalytic domain of bovine aspartyl (asparaginyl) beta-hydroxylase expressed in Escherichia coli: characterization and evidence for the identification of an active-site region in vertebrate alpha-ketoglutarate-dependent dioxygenases (1994), Proc. Natl. Acad. Sci. USA, 91, 7227-7231.
Organisms: Bos taurus
Substrates and products: first epidermal growth factor-like domain-L-aspartate + 2-oxoglutarate + O2 <=> first epidermal growth factor-like domain-3-hydroxy-L-aspartate + succinate + CO2; peptide L-asparagine + 2-oxoglutarate + O2 -> peptide 3-hydroxy-L-asparagine + succinate + CO2 (first epidermal growth factor-like domain of human protein S with an asparagine replacing the aspartic acid at position 18)
Metals and ions: Fe2+
Inhibitors (-): iodoacetamide (at 1 mM less than 5% activity, 2-oxoglutarate and EDTA protects)
KM: 0.019 mM for first growth factor-like domain-L-aspartate (substrate is of human protein S with an asparagine replacing the aspartic acid at position 18, native enzyme); 0.024 mM for first growth factor-like domain-L-aspartate (substrate is of human protein S with an asparagine replacing the aspartic acid at position 18, recombinant enzyme)
Specific activity: 14 µmol/min/mg
Subunits: monomer (1 * 50700, sedimentation equilibrium)
Molecular weight: 50700 Da (sedimentation equilibrium); 51030 Da (MALDI-TOF)
Cloning: expressed in wild-type Escherichia coli and in Escherichia coli BL21

Korioth, F.; Gieffers, C.; Frey, J. Cloning and characterization of the human gene encoding aspartyl beta-hydroxylase (1994), Gene, 150, 395-399.
Organisms: Homo sapiens
Protein: human osteosarcoma
Molecular weight: 56000 Da (transfected enzyme, SDS-PAGE)
Cloning: in vitro transcription and translation in the presence of canine pancreas microsomes

Wang, Q.; VanDusen, W.J.; Petrosky, C.J.; Garsky, V.M.; Stern, A.M.; Friedman, P.A. Bovine liver aspartyl beta-hydroxylase. Purification and characterization (1991), J. Biol. Chem., 266, 14004-14010.
Organisms: Bos taurus
Substrates and products: first epidermal growth factor-like domain-L-aspartate + 2-oxoglutarate + O2 <=> first epidermal growth factor-like domain-3-hydroxy-L-aspartate + succinate + CO2; peptide L-asparagine + 2-oxoglutarate + O2 -> peptide 3-hydroxy-L-asparagine + succinate + CO2 (first epidermal growth factor-like domain of human protein S with an asparagine replacing the aspartic acid at position 18); peptide L-aspartate + 2-oxoglutarate + O2 -> peptide 3-hydroxy-L-aspartate + succinate + CO2 (first epidermal growth factor-like domain of human protein S as substrate)
Metals and ions: Fe2+
KM: 0.0083 mM for Fe2+ (56 kDa protein); 0.0096 mM for Fe2+ (52 kDa protein); 0.021 mM for 2-oxoglutarate (56 kDa protein); 0.022 mM for 2-oxoglutarate (52 kDa protein); 0.034 mM for first growth factor-like domain-L-aspartate (substrate is of human protein S with an asparagine replacing the aspartic acid at position 18, 52 kDa protein); 0.035 mM for first growth factor-like domain-L-aspartate (substrate is of human protein S with an asparagine replacing the aspartic acid at position 18, 56 kDa protein); 0.067 mM for first growth factor-like domain-L-aspartate (substrate is of human protein S, 52 kDa protein); 0.075 mM for first growth factor-like domain-L-aspartate (substrate is of human protein S, 56 kDa protein)
kcat: 0.0167 s-1 for first growth factor-like domain-L-aspartate (substrate is of human protein S, 56 kDa protein); 0.0217 s-1 for first growth factor-like domain-L-aspartate (substrate is of human protein S with an asparagine replacing the aspartic acid at position 18, 56 kDa protein); 0.025 s-1 for first growth factor-like domain-L-aspartate (substrate is of human protein S, 52 kDa protein); 0.0317 s-1 for first growth factor-like domain-L-aspartate (substrate is of human protein S with an asparagine replacing the aspartic acid at position 18, 52 kDa protein)
Specific activity: 0.59 µmol/min/mg
Source tissue: liver
Molecular weight: 52000 Da (SDS-PAGE, protein with lower molecular weight); 56000 Da (SDS-PAGE, protein with higher molecular weight)
Storage: 4°C, 50 mM Tris-HCl pH 7.2, 1 mg/ml bovine serum albumin, at least 8 weeks stable
Purification: two enzymes, one 52000 Da, the other 56000 Da

Gronke, R.S.; Welsch, D.J.; VanDusen, W.J.; Garsky, V.M.; Sardana, M.K.; Stern, A.M.; Friedman, P.A. Partial purification and characterization of bovine liver aspartyl beta-hydroxylase (1990), J. Biol. Chem., 265, 8558-8565.
Organisms: Bos taurus
Substrates and products: peptide L-aspartate + 2-oxoglutarate + O2 -> peptide 3-hydroxy-L-aspartate + succinate + CO2 (first epidermal growth factor-like domain of human protein S as substrate); peptide L-aspartate + 2-oxoglutarate + O2 -> peptide 3-hydroxy-L-aspartate + succinate + CO2 (specific erythro-hydroxylation)
Metals and ions: Fe2+
KM: 0.003 mM for Fe2+; 0.005 mM for 2-oxoglutarate
Localisation: rough endoplasmic reticulum
Source tissue: liver
pH optimum: 6.8
pH range: 6.5-7.9 (about half-maximal activity at pH 6.5 and 7.9)
Purification: partial

Gronke, R.S.; VanDusen, W.J.; Garsky, V.M.; Jacobs, J.W.; Sardana, M.K.; Stern, A.M.; Friedman, P.A. Aspartyl beta-hydroxylase: in vitro hydroxylation of a synthetic peptide based on the structure of the first growth factor-like domain of human factor IX (1989), Proc. Natl. Acad. Sci. USA, 86, 3609-3613.
Organisms: Mus musculus, Rattus norvegicus
Substrates and products: peptide L-aspartate + 2-oxoglutarate + O2 -> peptide 3-hydroxy-L-aspartate + succinate + CO2 (specific erythro-hydroxylation) [Mus musculus, Rattus norvegicus]; peptide L-aspartate + 2-oxoglutarate + O2 -> peptide 3-hydroxy-L-aspartate + succinate + CO2 (first epidermal growth factor-like domain of human factor IX as substrate) [Mus musculus, Rattus norvegicus]
Metals and ions: Fe2+ [Rattus norvegicus]; Fe2+ (0.05 mM increases activity 6-fold) [Mus musculus]
Inhibitors (-): 2,2'-dipyridyl (at 1 mM 90% inhibition) [Mus musculus]
Localisation: microsome [Rattus norvegicus]; L-cell extract [Mus musculus]
Source tissue: liver [Mus musculus, Rattus norvegicus]

Lancaster, D.E.; McDonough, M.A.; Schofield, C.J. Factor inhibiting hypoxia-inducible factor (FIH) and other asparaginyl hydroxylases (2004), Biochem. Soc. Trans., 32, 943-945.
Organisms: Homo sapiens
Natural substrates and products: peptide L-asparagine + 2-oxoglutarate + O2 -> peptide 3-hydroxy-L-asparagine + succinate + CO2 (enzyme catalyzes the erythro-beta-hydroxylation of asparaginyl and aspartyl residues to form the 2S, 3R-product, possible role in the Notch signalling pathway); peptide L-asparagine + 2-oxoglutarate + O2 -> peptide 3-hydroxy-L-asparagine + succinate + CO2 (hydroxylation of Asn803 in hypoxia-inducible transcription factor, converted protein is incapable in interacting with the transcripitonal coactivator p300)
Substrates and products: peptide L-asparagine + 2-oxoglutarate + O2 -> peptide 3-hydroxy-L-asparagine + succinate + CO2
Metals and ions: Fe2+ (required)
Subunits: dimer (homodimer, crystal structure analysis)
Names used: EGF beta-hydroxylase; EGFH; factor inhibiting hypoxia-inducible transcription factor (HIF); FIH; human aspartyl (asparaginyl) beta-hydroxylase

Linke, S.; Stojkoski, C.; Kewley, R.J.; Booker, G.W.; Whitelaw, M.L.; Peet, D.J. Substrate requirements of the oxygen-sensing asparaginyl hydroxylase factor-inhibiting hypoxia-inducible factor (2004), J. Biol. Chem., 279, 14391-14397.
Organisms: Homo sapiens
Natural substrates and products: peptide L-asparagine + 2-oxoglutarate + O2 -> peptide 3-hydroxy-L-asparagine + succinate + CO2 (hydroxylation of Asn803 in hypoxia-inducible transcription factor, converted protein is incapable in interacting with the transcripitonal coactivator p300)
Substrates and products: HIF (L-Asn803) + 2-oxoglutarate + O2 -> HIF (3-hydroxy-L-Asn803) + succinate + CO2 (accepts HIF-1alpha and HIF-2-alpha as substrate, HIF mutant V802A exhibits 4fold lower substrate activity than native protein, no activity with N803A mutant); peptide L-asparagine + 2-oxoglutarate + O2 -> peptide 3-hydroxy-L-asparagine + succinate + CO2
Metals and ions: Fe2+ (required)
Localisation: cytoplasm
Cloning: expressed in HEK293T cells and in Escherichia coli
Purification: recombinant enzyme
Names used: factor inhibiting hypoxia-inducible transcription factor (HIF); FIH

Koivunen, P.; Hirsilae, M.; Guenzler, V.; Kivirikko, K.I.; Myllyharju, J. Catalytic properties of the asparaginyl hydroxylase (FIH) in the oxygen sensing pathway are distinct from those of its prolyl 4-hydroxylases (2004), J. Biol. Chem., 279, 9899-9904.
Organisms: Homo sapiens
Protein: HIF1AN (Q9NWT6)
Natural substrates and products: peptide L-asparagine + 2-oxoglutarate + O2 -> peptide 3-hydroxy-L-asparagine + succinate + CO2 (hydroxylation of Asn803 in hypoxia-inducible transcription factor, converted protein is incapable in interacting with the transcripitonal coactivator p300)
Substrates and products: HIF-1alpha peptide Asp788-Leu822 (L-Asn803) + 2-oxoglutarate + O2 -> HIF-1alpha peptide Asp788-Leu822 (3-hydroxy-L-Asn803) + succinate + CO2 (much lower activity with peptides lacking residues 819-822, 807-822, and 815-822); HIF-1alpha peptide Asp788-Leu822 (L-asparagine803) + 2-oxoglutarate + O2 <=> ?; peptide L-asparagine + 2-oxoglutarate + O2 -> peptide 3-hydroxy-L-asparagine + succinate + CO2
Metals and ions: Fe2+ (required)
Activators (+): ascorbate (required)
Inhibitors (-): several 2-oxoglutarate analogs inhibits enzyme activity
KM: 0.025 mM for 2-oxoglutarate (pH 7.8, 30°C); 0.09 mM for O2 (pH 7.8, 30°C); 0.1 mM for HIF-1alpha peptide Asp788-Leu822 (L-asparagine803) (pH 7.8, 30°C)
Subunits: dimer (homodimer)
Cloning: expressed in Sf9 insect cells as His-tag and GST-fusion protein
Purification: recombinant enzymes
Names used: factor inhibiting hypoxia-inducible transcription factor (HIF); FIH

Cantarini, M.C.; de la Monte, S.M.; Pang, M.; Tong, M.; DErrico, A.; Trevisani, F.; Wands, J.R. Aspartyl-asparagyl beta hydroxylase over-expression in human hepatoma is linked to activation of insulin-like growth factor and notch signaling mechanisms (2006), Hepatology, 44, 446-457.
Organisms: Homo sapiens
Substrates and products: peptide L-asparagine + 2-oxoglutarate + O2 -> peptide 3-hydroxy-L-asparagine + succinate + CO2
Source tissue: hepatoma cell
Names used: AAH; aspartyl-(asparagyl)-beta-hydroxylase

Gundogan, F.; Elwood, G.; Greco, D.; Rubin, L.P.; Pinar, H.; Carlson, R.I.; Wands, J.R.; de la Monte, S.M. Role of aspartyl-(asparaginyl) beta-hydroxylase in placental implantation: Relevance to early pregnancy loss (2007), Hum. Pathol., 38, 50-59.
Organisms: Homo sapiens
Source tissue: decidua; endometrial cell line; placenta; trophoblast
Names used: AAH; aspartyl-(asparaginyl) beta-hydroxylase

de la Monte, S.M.; Tamaki, S.; Cantarini, M.C.; Ince, N.; Wiedmann, M.; Carter, J.J.; Lahousse, S.A.; Califano, S.; Maeda, T.; Ueno, T.; DErrico, A.; Trevisani, F.; Wands, J.R. Aspartyl-(asparaginyl)-beta-hydroxylase regulates hepatocellular carcinoma invasiveness (2006), J. Hepatol., 44, 971-983.
Organisms: Homo sapiens
Substrates and products: peptide L-asparagine + 2-oxoglutarate + O2 -> peptide 3-hydroxy-L-asparagine + succinate + CO2
Source tissue: hepatoma cell; liver
Molecular weight: 86000 Da
Cloning: expressed in Mus musculus liver cells
Names used: AAH; aspartyl-(asparaginyl)-b-hydroxylase

Xian, Z.H.; Zhang, S.H.; Cong, W.M.; Yan, H.X.; Wang, K.; Wu, M.C. Expression of aspartyl beta-hydroxylase and its clinicopathological significance in hepatocellular carcinoma (2006), Mod. Pathol., 19, 280-286.
Organisms: Homo sapiens
Substrates and products: peptide L-asparagine + 2-oxoglutarate + O2 -> peptide 3-hydroxy-L-asparagine + succinate + CO2
Source tissue: hepatoma cell; liver
Names used: aspartyl beta-hydroxylase

Cockman, M.E.; Lancaster, D.E.; Stolze, I.P.; Hewitson, K.S.; McDonough, M.A.; Coleman, M.L.; Coles, C.H.; Yu, X.; Hay, R.T.; Ley, S.C.; Pugh, C.W.; Oldham, N.J.; Masson, N.; Schofield, C.J.; Ratcliffe, P.J. Posttranslational hydroxylation of ankyrin repeats in IkB proteins by the hypoxia-inducible factor (HIF) asparaginyl hydroxylase, factor inhibiting HIF (FIH) (2006), Proc. Natl. Acad. Sci. USA, 103, 14767-14772.
Organisms: Homo sapiens
Substrates and products: peptide L-asparagine + 2-oxoglutarate + O2 -> peptide 3-hydroxy-L-asparagine + succinate + CO2
Inhibitors (-): dimethyloxalylglycine
Purification: His6 affinity chromatography
Names used: factor inhibiting hypoxia-inducible factor; FIH; hypoxia-inducible factor asparaginyl hydroxylase

Carter, J.J.; Tong, M.; Silbermann, E.; Lahousse, S.A.; Ding, F.F.; Longato, L.; Roper, N.; Wands, J.R.; de la Monte, S.M. Ethanol impaired neuronal migration is associated with reduced aspartyl-asparaginyl-beta-hydroxylase expression (2008), Acta Neuropathol., 116, 303-315.
Organisms: Homo sapiens
Inhibitors (-): Insulin-like growth factor-1 (stimulates peptide-aspartate beta-dioxygenase protein expression and directional motility. Ethanol reduces the stimulation without inhibition of the mRNA expression)
Source tissue: PNET-2 cell (cerebellar neuronal cell)
Post-translational modification: phosphoprotein (peptide-aspartate beta-dioxygenase can be phosphorylated by glycogen synthase kinase 3beta, and high levels of glycogen synthase kinase 3beta activity result in decrease in peptide-aspartate beta-dioxygenase protein, whereas inhibition of the kinase and/or global caspases increases peptide-aspartate beta-dioxygenase protein. Phosphorylation is higher in ethanol-treated compared with control cells)
Application: medicine (insulin-like growth factor-1 stimulates peptide-aspartate beta-dioxygenase protein expression and directional motility. Ethanol reduces the stimulation without inhibition of the mRNA expression, and phosphorylation of the enzyme is higher in ethanol-treated compared with control cells)

Yeung, Y.A.; Finney, A.H.; Koyrakh, I.A.; Lebowitz, M.S.; Ghanbari, H.A.; Wands, J.R.; Wittrup, K.D. Isolation and characterization of human antibodies targeting human aspartyl (asparaginyl) beta-hydroxylase (2007), Hum. Antibodies, 16, 163-176.
Organisms: Homo sapiens
Application: analysis (isolation of human single-chain Fv fragments directed against human aspartyl-asparaginyl beta-hydroxylase. Antibodies show significant binding to recombinant enzyme in ELISA, tumor cell lines, and tumor tissues. They target different domains of the enzyme. A goat-anti-human IgG saporin conjugate can be delivered into tumor cells by antibody 6-22 and elicits cytotoxicity toward the tumor cells in vitro); medicine (isolation of human single-chain Fv fragments directed against human aspartyl-asparaginyl beta-hydroxylase. Antibodies show significant binding to recombinant enzyme in ELISA, tumor cell lines, and tumor tissues. They target different domains of the enzyme. A goat-anti-human IgG saporin conjugate can be delivered into tumor cells by antibody 6-22 and elicits cytotoxicity toward the tumor cells in vitro)

Coleman, M.L.; McDonough, M.A.; Hewitson, K.S.; Coles, C.; Mecinovic, J.; Edelmann, M.; Cook, K.M.; Cockman, M.E.; Lancaster, D.E.; Kessler, B.M.; Oldham, N.J.; Ratcliffe, P.J.; Schofield, C.J. Asparaginyl hydroxylation of the Notch ankyrin repeat domain by factor inhibiting hypoxia-inducible factor (2007), J. Biol. Chem., 282, 24027-24038.
Organisms: Homo sapiens, Mus musculus
Substrates and products: ankyrin repeat domain of endogenous Notch receptor L-asparagine + 2-oxoglutarate + O2 -> ankyrin repeat domain of endogenous Notch receptor 3-hydroxy-L-asparagine + succinate + CO2 (hydroxylation of highly conserved asparaginyl residues within the ankyrin repeat) [Homo sapiens]; ankyrin repeat domain of endogenous Notch receptor L-asparagine + 2-oxoglutarate + O2 -> ankyrin repeat domain of endogenous Notch receptor 3-hydroxy-L-asparagine + succinate + CO2 (hydroxylation of hyghly conserved asparaginyl residues within the ankyrin repeat) [Mus musculus]
Inhibitors (-): ankyrin repeat domain (may function as a natural inhibitor and provide an oxygen-dependent interface that modulates hypoxia-induced factor signaling) [Homo sapiens, Mus musculus]
Crystal structure: enzyme in complex with peptides of Notch receptor. Significant conformational changes are required in the ankyrin repeat fold of Notch receptor to enable hydroxylation [Mus musculus, Homo sapiens]
Names used: factor inhibiting HIF [Homo sapiens]; HIF asparaginyl hydroxylase [Homo sapiens]

de la Monte, S.M.; Tong, M.; Carlson, R.I.; Carter, J.J.; Longato, L.; Silbermann, E.; Wands, J.R. Ethanol inhibition of aspartyl-asparaginyl-beta-hydroxylase in fetal alcohol spectrum disorder: potential link to the impairments in central nervous system neuronal migration (2009), Alcohol, 43, 225-240.
Organisms: Rattus norvegicus
Activators (+): regulated by insulin and insulin-like growth factor
Inhibitors (-): ethanol; phosphorylation by GSK-3beta oder degradation by caspase
Function: malfunction (inhibition by fetal alcohol spectrum disorder, decrease leads to impairment in neuronal migration); physiological function (mediates neuronal motility)
Expression: down-regulated (ethanol-treated cultures); up-regulated (increase after inhibition of GSK-3beta or global caspases)
Source tissue: cerebellum (of the fetus); neuronal cell line (of the fetus); pup
Molecular weight: 86000 Da (Western blot, full-length protein); 110000 Da (Western blot, post-translational modified protein)
Cloning: expression in human CNS neuronal and hepatocellulcar carcinoma cells
Names used: AAH; aspartyl-asparaginyl-beta-hydroxylase

Longato, L.; de la Monte, S.; Kuzushita, N.; Horimoto, M.; Rogers, A.B.; Slagle, B.L.; Wands, J.R. Overexpression of insulin receptor substrate-1 and hepatitis Bx genes causes premalignant alterations in the liver (2009), Hepatology, 49, 1935-1943.
Organisms: Mus musculus
Function: physiological function (stimulates cell migration)
Expression: up-regulated (about 2fold increase in expression in double transgenic mice with expression of hepatitis Bx and insulin receptor substrate-1 under a liver-specific promoter)
Names used: AAH; aspartyl-(asparaginyl)-beta-hydroxylase

Luu, M.; Sabo, E.; de la Monte, S.M.; Greaves, W.; Wang, J.; Tavares, R.; Simao, L.; Wands, J.R.; Resnick, M.B.; Wang, L. Prognostic value of aspartyl (asparaginyl)-beta-hydroxylase/humbug expression in non-small cell lung carcinoma (2009), Hum. Pathol., 40, 639-644.
Organisms: Homo sapiens
Expression: up-regulated (overexpression in malignant neoplasms)
Source tissue: large cell lung cancer cell line; lung adenocarcinoma cell line; lung squamous cell carcinoma cell line; non-small cell lung cancer cell line
Application: medicine (biomarker to prognosticate non-small cell lung cancer)
Names used: aspartyl (asparaginyl)-beta-hydroxylase

Xue, T.; Xue, X.P.; Huang, Q.S.; Wei, L.; Sun, K.; Xue, T. Monoclonal antibodies against human aspartyl (asparaginyl) beta-hydroxylase developed by DNA immunization (2009), Hybridoma, 28, 251-257.
Organisms: Homo sapiens
Source tissue: carcinoma cell line (hepatocellular carcinoma)
Molecular weight: 28000 Da (SDS-PAGE)
Cloning: co-immunization in Mus musculus, thereafter cell fusion of immunized mice splenic lymphocytes with myouse myeloma cells; expression in Escherichia coli DH5alpha
Purification: Ni2+-NTA garose affinity chromatography
Names used: aspartyl (asparaginyl) beta-hydroxylase; HAAH

Hardy, A.P.; Prokes, I.; Kelly, L.; Campbell, I.D.; Schofield, C.J. Asparaginyl beta-hydroxylation of proteins containing ankyrin repeat domains influences their stability and function (2009), J. Mol. Biol., 392, 994-1006.
Organisms: Homo sapiens
Substrates and products: ankyrin repeat domain protein -> ? (a maximum of three ankyrin repeats enables ankyrin repeat domain proteins as a substrate)
pH optimum: 7.6 (assay at)
Temperature optimum: assay at room temperature
Cloning: expression in Escherichia coli BL21
Purification: gel filtration, above 95% purity
Names used: factor-inhibiting hypoxia-inducible factor; FIH

Yang, H.; Wang, H.; Xue, T.; Xue, X.P.; Huyan, T.; Wang, W.; Song, K. Single-chain variable fragment antibody against human aspartyl/asparaginyl beta-hydroxylase expressed in recombinant Escherichia coli (2011), Hybridoma, 30, 69-79.
Organisms: Homo sapiens
Natural substrates and products: the enzyme hydroxylates epidermal growth factor-like domains in transformation-associated proteins
Inhibitors (-): development of a ScFv anti-HAAH antibody for specific in vivo inhibition of the enzyme by expression of His-tagged light and heavy chain cloned from the hybridoma cells G3/F11 in Escherichia coli strain BL21(DE3)PlysS/pET-16b, partly in inclusion bodies, or of c-myc-tagged ScFv in Escherichia coli strain HB2151/pHEN1, partly cytosolic. Variable regions of the genes of the heavy chain and light chain are connected with a flexible linker using an overlap extension PCR. Nucleotide sequence analysis revealed that the anti-HAAH VH was a member of the VH V gene family and the VL gene belonged to the Vk gene family VI subgroup
Localisation: membrane (membrane-associated)
Source tissue: G3/F11 cell; the enzyme is overexpressed in a wide variety of human malignancies such as breast, hepatic, biliary, colon, pulmonary, pancreatic, and neural origin
Names used: aspartyl (asparaginyl) beta-hydroxylase; aspartyl beta-hydroxylase; HAAH

Lyu, F.; Xue, Q.; Gao, S. Research progress of aspartyl-(asparaginyl) beta-hydroxylase in tumors (2015), Cancer Res. Clinic, 27, 280-282 .
Organisms: Homo sapiens
Protein: ASPH (Q12797)
Function: drug target (the enzyme is a potential biomarker for cancer diagnosis); metabolism (the enzyme catalyzes the hydroxylation of specific aspartyl and asparaginyl residues in epidermal growth factor-like domains of proteins)
Expression: up-regulated (overexpression in many types of cancer tissues)
Localisation: membrane (type 2 transmembrane protein. The enzyme can translocate to cell membrane from the endoplasmic reticulum membrane when it is overexpressed in cancer cell, which hydroxylate proteins such as Notch, Jagged, and cellular adhesion molecules that regulate cell migration and invasion)
Source tissue: paranephros; placenta
Names used: AAH

Yang, H.; Li, J.; Tang, R.; Li, J.; Liu, Y.; Ye, L.; Shao, D.; Jin, M.; Huang, Q.; Shi, J. The aspartyl (asparaginyl) beta-hydroxylase in carcinomas (2015), Front. Biosci., 20, 902-909 .
Organisms: Homo sapiens
Protein: ASPH (Q12797)
Function: metabolism (the enzyme may play an important role in different carcinomas and may be a potential hub in carcinogenesis. Expression in tumor cells is increased with the development and progression of carcinomas)
Expression: up-regulated (expression in tumor cells is increased with the development and progression of carcinomas)
Source tissue: breast cancer cell; kidney cancer cell
Names used: AAH; aspartyl-(asparaginyl)-beta-hydroxylase

Iwagami, Y.; Huang, C.K.; Olsen, M.J.; Thomas, J.M.; Jang, G.; Kim, M.; Lin, Q.; Carlson, R.I.; Wagner, C.E.; Dong, X.; Wands, J.R. Aspartate beta-hydroxylase modulates cellular senescence through glycogen synthase kinase 3beta in hepatocellular carcinoma (2016), Hepatology, 63, 1213-1226 .
Organisms: Homo sapiens
Protein: ASPH (Q12797)
Function: drug target (the enzyme can be a potential therapeutic target and a 2nd generation beta-hydroxylase inhibitor is an effective anti-tumor agent against intrahepatic hepatocellular carcinoma growth and progression partially through the induction of cellular senescence); physiological function (aspartate beta-hydroxylase modulates cellular senescence through glycogen synthase kinase 3beta in hepatocellular carcinoma. shRNA-mediated knockdown and CRISPR/Cas9-mediated knockout of aspartate beta-hydroxylase as well as enzymatic inhibition of the enzyme guide human hepatocellular carcinoma cells to undergo cellular senescence. Inhibition of aspartate beta-hydroxylase activity induces senescence as mediated through phosphorylation of GSK3beta. In addition, aspartate beta-hydroxylase binding to GSK3beta inhibits its phosphorylation (inactivation) and thus blocks the signal transduction from its upstream kinases)
Source tissue: hepatoma cell line
Names used: aspartate beta-hydroxylase; ASPH

Huyan, T.; Li, Q.; Ye, L.J.; Yang, H.; Xue, X.P.; Zhang, M.J.; Huang, Q.S.; Yin, D.C.; Shang, P. Inhibition of human natural killer cell functional activity by human aspartyl alpha-hydroxylase (2014), Int. Immunopharmacol., 23, 452-459 .
Organisms: Homo sapiens
Protein: ASPH (Q12797)
Function: metabolism (the enzyme is involved in regulating tumor cell infiltration and metastasis in tumor patients with malignant neoplasms. One of the ways by which the enzyme actively promotes tumor formation and proliferation is by inhibiting natural killer cell-surveillance activity)
Localisation: endoplasmic reticulum; plasma membrane
Source tissue: astrocytoma cell (the enzyme is overexpressed in many malignant neoplasms); serum (the enzyme can be detected from the sera of tumor patients)
Names used: aspartyl beta-hydroxylase; HAAH

Borgas, D.L.; Gao, J.S.; Tong, M.; Roper, N.; de la Monte, S.M. Regulation of aspartyl-(asparaginyl)-?-hydroxylase protein expression and function by phosphorylation in hepatocellular carcinoma cells (2015), J. Nat. Sci., 1, e84 .
Organisms: Homo sapiens
Protein: ASPH (Q12797)
Expression: up-regulated (IGF-1 stimulation increases asparaginyl-beta-hydroxylase protein expression and shifts localization of asparaginyl-beta-hydroxylase from the perinuclear zone to the cell periphery, including podocytes. Subsequently, Notch-1 intracellular domain is translocated to the nucleus, which is critical for Notch-modulated gene expression. Besides glycogen synthase kinase-3beta, inhibition of protein kinase C, protein kinase A, and casein kinase 2, which can potentially phosphorylate asparaginyl-beta-hydroxylase, increases IGF-1 stimulated asparaginyl-beta-hydroxylase protein. Insulin and LiCl independently and additively increase long-term asparaginyl-beta-hydroxylase protein expression)
Localisation: cytoplasm (the pattern of diffuse cytoplasmic staining iss reticular or particulate, consistent with the known microsomal and mitochondrial distributions of the enzyme)
Source tissue: Huh-7 cell
Application: medicine (insulin/IGF-1 stimulation of asparaginyl-beta-hydroxylase and Notch are enhanced by inhibiting kinases that could phosphorylate asparaginyl-beta-hydroxylase protein. Targeted manipulation of the phosphorylation state of asparaginyl-beta-hydroxylase may have therapeutic value for reducing asparaginyl-beta-hydroxylase-Notch activation and attendant infiltrative growth of hepatocellular carcinomas)
Names used: aspartyl-(asparaginyl)-beta-hydroxylase